# PTCRA (pre T cell antigen receptor alpha)

Organism: Homo sapiens
Source: OmniPath curated transcription factor targets

Targets, with the resources that list them (1):
- RBPJL (recombination signal binding protein for immunoglobulin kappa J region like): KEGG
